Pathway figure: Interplay of different signalling pathways that enable C
Paper: Environmental Factors That Contribute to the Maintenance of Cryptococcus neoformans Pathogenesis. Maphori Maliehe, et al. Microorganisms. 2020 Feb;8(2):180. PMC7074686, F1
Possible Homo sapiens genes, matched automatically to the figure's text: AN, CAT, OGT

Caption: The interplay of different signalling pathways that enable C. neoformans to turn environmental stresses into phenotypic and physiologic advantages that help in the production of virulence factors during pathogenesis in the host. A number of pathways are indicated above. The Grp5–Rim101 is a Pka-dependent transcriptional factor that undergoes possibly sequential and enhanced proteolysis after activation. This pathway is utilised to enlarge the cell size, maintain homeostasis, and synthesis capsules. The Ca2+–Calmodulin–Calcineurin pathway that may utilise Ca2+ to initiate several transcriptional factors through the activation of Znf2 or Crz1/Sp1. This pathway promotes multi-resistance, cell growth, and biofilm formation. The Tco–Ypd1–Ssk1//Ssk2–Pbs2–Hog1–Crz/Sp1 phosphorylation pathways are phosphorelay cascade systems that can sense many environmental factors and enhance virulence production through the activation of different transcriptional factors that enable membrane stability, osmotic balance, and several exogenous resistances. The Hog1 pathway can also regulate the capsule, melanin, and ergosterol synthesis. The Gpr4–Gpa–Cac1–cAMP–Pka can sense exogenous methionine during mating and capsule induction. The downstream of this pathway is regulated by Pkr1 while the transcriptional factors are under the influence of activated Ngr1. In a yet unknown way, the presence of CO2 through Can2 can also activate this pathway; however, Msl1, which seemed to be involved in the chromatin assembly factor (CAF-1) for DNA repair may be repressing this pathway. The Ras1–Rac1//Ras1–Cdc24–Cdc42–Ste20 is sensitive to several environmental factors, and together with cAMP–Pka enhances virulence production such as capsule, melanin, actin, and several cellular resistances and tolerances. The Pdk1–Pkc1–Bck1–Mkk2–Mpk1 can be activated by metabolic stress, phosphatidylinositol (PI), and Rho-family proteins. Activated Pkc can phosphorylate several intracellular messengers, including Crz/Sp1, and initiate capsule and melanin production. Several transcriptional factors for resistance and tolerance can also be initiated by the Mpk1 complemented by the Rho-family proteins. LEGEND: Δ—change; dashed line arrows—possible positive regulation/activation; solid line arrows—activation/production/initiation/organelle membrane crossing; dashed white line arrows—possible stimulation; solid line black arrows—stimulation; thin/double-thin line white arrows—nucleus-independent stimulation; dashed/solid/thin line bar—repression/inhibition/decrease; ?—unknown.
